Reaction: GlcNAc-pyrophosphoryldecaprenol + dTDP-beta-L-rhamnose = Rhamnosyl-N-acetyl-glucosaminyl-decaprenyl diphosphate + dTDP
Not balanced or not checked.

The same reaction in each source database:
- KEGG: dTDP-L-rhamnose + GlcNAc-pyrophosphoryldecaprenol <=> dTDP + Rhamnosyl-N-acetyl-glucosaminyl-decaprenyl diphosphate

Names: dTDP-6-deoxy-beta-L-mannose:N-acetyl-alpha-D-glucosaminyl-diphospho-trans,octacis-decaprenol 3-alpha-L-rhamnosyltransferase; N-acetylglucosaminyl-diphospho-decaprenol L-rhamnosyltransferase
EC numbers: 2.4.1.289 (N-acetylglucosaminyl-diphospho-decaprenol L-rhamnosyltransferase)
Source identifiers: KEGG R12077
MetaNetX MNXR163639
